# The Folate-Biopterin Transporter (FBT) Family (TC 2.A.71)

Transporter Classification Database family. Class 2: Electrochemical Potential-driven Transporters; subclass 2.A: Porters (uniporters, symporters, antiporters). Superfamily: Major Facilitator (MFS) Superfamily.

The FBT family includes functionally characterized members from protozoa, cyanobacteria (Synechocystis) and plants (Arabidopsis thaliana). Functionally characterized members of the family include FT1 (TC# 2.A.71.1.3), the major protozoan folate transporter, BT1 (2.A.71.1.2), the biopterin/folate transporter and AdoMetT1, the major S-adenosylmethionine uptake porter (2.A.71.1.5). There are at least 6 homologues of the FT1 transporter in Leishmania encoded by tandem genes. A related protein in Trypanosoma brucei, ESAGIO, shows weak folate/biopterin transport activity.

Proteins of the FBT family are reported to contain 627-631 aas (Leishmania species), 408-431 aas (A. thaliana) and 453-494 aas (cyanobacteria). All probably have 12 TMSs. They may function by H+ symport. The FBT family is a distant family within the major facilitator superfamily (MFS; TC #2.A.1).

The probable transport reaction catalyzed by characterized FBT family members is:

[folate, biopterin or AdoMet] (out) + nH+ (out) → [folate, biopterin or AdoMet] (in) + nH+ (in)